LRE1 (SGD:S000000556)
Organism: Saccharomyces cerevisiae S288C
Type: Gene Ontology causal activity model

Annotated activities:
- LRE1 acts in fungal-type cell wall organization [PMID 11532139]
- LRE1 has protein kinase inhibitor activity; input CBK1 [PMID 23954433]
- LRE1 has protein kinase inhibitor activity; input MOB2 [PMID 23954433]
Other statements:
- LRE1 (located in cellular bud neck) [PMID 23954433]